MNXR105114: Transport (cytoplasm to periplasm)

Reaction: Undecaprenyl phosphate-4-amino-4-deoxy-L-arabinose (MNXM90891) [side 1] = Undecaprenyl phosphate-4-amino-4-deoxy-L-arabinose (MNXM90891) [side 2]
Mass and charge balanced. Transport between compartments.

The same reaction in each source database:
- BiGG ULA4Ntppi (Transport (cytoplasm to periplasm)): Undecaprenyl phosphate-4-amino-4-deoxy-L-arabinose [periplasm] = Undecaprenyl phosphate-4-amino-4-deoxy-L-arabinose [cytosol]
- ModelSEED rxn09357 (transport (cytoplasm to periplasm); ULA4Ntppi; transport): undecaprenyl phosphate-4-amino-4-deoxy-L-arabinose [inside] = undecaprenyl phosphate-4-amino-4-deoxy-L-arabinose [outside]
